Itgal
Organism: Mus musculus
Protein name: Integrin alpha-L

Receptors in cell-cell communication lists:
Cd226 (CD226 antigen): listed by NicheNet v1
F11r (Junctional adhesion molecule A): listed by NicheNet v1; predicted
Icam1 (Intercellular adhesion molecule 1): listed by NicheNet v1; most lists have ligand and receptor the other way round